Pathway figure: MtROS-induced damage in periodontitis and CVD
Paper: Periodontitis and cardiovascular diseases: bridging the gap through mitochondrial dysfunction. Weiquan Li, et al. Front Oral Health. 2026 Apr 28;7(NA). PMC13160896, F4

Caption: Mechanisms of mtROS-induced damage in periodontitis and CVD. mtROS produced by mitochondrial electron transport promote mtDNA damage and mPTP opening, causing calcium overload and dysfunction (50). Released mtDNA activates inflammatory pathways, increasing cytokines such as IL-1β, IL-6, and TNF-α, which further amplify mtROS generation (51). In periodontitis (left), pathogens increase oxidative stress, impair hPDLCs function, and activate NF-κB, thereby stimulating bone loss (46). In CVD (right), factors like TLR4 activation induce ROS, oxidize LDL, and promote foam cell formation in early atherosclerosis (52). (Created in BioRender)
